Organism: Homo sapiens
EC: 2.7.1.68

Reactions catalysed:
PIP(18:1(9Z)/16:0) + Adenosine triphosphate => PIP2(16:0/18:1(9Z)) + Adenosine diphosphate
PIP2(16:0/18:1(9Z)) + Adenosine triphosphate => PIP3(16:0/18:1(9Z)) + Adenosine diphosphate
PIP[4](16:0|18:1(9z)) + Adenosine triphosphate => PIP2[4,5](16:0|18:1(9z)) + Adenosine diphosphate
PIP[5](16:0|18:1(9z)) + Adenosine triphosphate => PIP2[4,5](16:0|18:1(9z)) + Adenosine diphosphate
PI(16:0/18:1(9Z)) + Adenosine triphosphate => PIP[5](16:0|18:1(9z)) + Adenosine diphosphate
PIP[4'](16:0/18:1(9Z)) + Adenosine triphosphate => PIP2[4,5](16:0/18:1(9Z))  + Adenosine diphosphate
PI(16:0/18:1(9Z)) + Adenosine triphosphate => PIP[5'](16:0/18:1(9Z)) + Adenosine diphosphate

Enzyme or complex: Phosphatidylinositol 4-phosphate 5-kinase type-1 alpha (PIP5K1A, UniProt Q99755)